Coenzyme F0 biosynthesis in Methanocaldococcus jannaschii (strain ATCC 43067 / DSM 2661 / JAL-1 / JCM 10045 / NBRC 100440) (Methanococcus jannaschii)

Class: Cofactor biosynthesis

Member: 7,8-didemethyl-8-hydroxy-5-deazariboflavin synthase, gene cofG (MJ0446), UniProt Q57888, EC 4.3.1.32
  5-amino-5-(4-hydroxybenzyl)-6-(D-ribitylimino)-5,6-dihydrouracil + S-adenosyl-L-methionine = 7,8-didemethyl-8-hydroxy-5-deazariboflavin + 5'-deoxyadenosine + L-methionine + NH4(+) + H(+) [RHEA:55204] PMID:14593448
  Cofactors: [4Fe-4S] cluster
Member: 5-amino-6-(D-ribitylamino)uracil--L-tyrosine 4-hydroxyphenyl transferase, gene cofH (MJ1431), UniProt Q58826, EC 2.5.1.147
  5-amino-6-(D-ribitylamino)uracil + L-tyrosine + S-adenosyl-L-methionine = 5-amino-5-(4-hydroxybenzyl)-6-(D-ribitylimino)-5,6-dihydrouracil + 2-iminoacetate + 5'-deoxyadenosine + L-methionine + H(+) [RHEA:55200] PMID:14593448, PMID:23072415, PMID:25781338
  Cofactors: [4Fe-4S] cluster
